Enzyme: kinB
Species: Pseudomonas aeruginosa
Database: iPTMnet
Note: the organism is that of the substrates

Substrates (phosphorylation sites) (1):
- kinB: H385 (UniProt); PMID 9218420
